Organism: Synechococcus sp. (strain ATCC 27144 / PCC 6301 / SAUG 1402/1) (Anacystis nidulans)

Member: Glutamyl-tRNA reductase, gene hemA (syc1016_d), UniProt Q5N3B4, EC 1.2.1.70
  (S)-4-amino-5-oxopentanoate + tRNA(Glu) + NADP(+) = L-glutamyl-tRNA(Glu) + NADPH + H(+) [RHEA:12344]
  Function: Catalyzes the NADPH-dependent reduction of glutamyl-tRNA(Glu) to glutamate 1-semialdehyde (GSA).
  Evidence for the pathway: by sequence model
Member: Glutamate-1-semialdehyde 2,1-aminomutase, gene hemL (syc0881_c), UniProt P24630, EC 5.4.3.8
  (S)-4-amino-5-oxopentanoate = 5-aminolevulinate [RHEA:14265]
  Cofactors: pyridoxal 5'-phosphate
  Location: Cytoplasm

Pathway: chlorophyll biosynthesis (porphyrin-containing compound metabolism) in Synechococcus sp. (strain ATCC 27144 / PCC 6301 / SAUG 1402/1) (Anacystis nidulans).
